GalR/GalS regulon
Erwinia carotovora subsp. atroseptica SCRI1043, RegPrecise 3

Biological process: Galactose utilization
Effector: Galactose
Regulator family: LacI
Regulator locus tag: ECA3172
Regulog: GalR/GalS - Enterobacteriales
Regulator type: Transcription factor
Regulation mode: repressor (activator)
Size: 12 genes in 5 operons
Method: comparative genomics reconstruction; positions are relative to the first gene's start codon

Regulated operons:
- galR. Site: AAGTGTAATCGGTTACCCTA at -240 (score 5.3). Genes: galR (ECA3172): galactose operon repressor galR.
- ganE-ganF-ganG-ganA-lacA. Sites: TGGTGTAACCGTTTGCACAA at -335 (score 5.6); TGGTGTAACCGTTACCCTAG at -229 (score 4.8). Genes: ganE (ECA3175): oligogalactan ABC transporter, substrate-binding periplasmic protein; ganF (ECA3176): oligogalactan ABC transporter, permease protein; ganG (ECA3177): oligogalactan ABC transporter, permease protein; ganA (ECA3178): galactanase; lacA (ECA3179): beta-galactosidase.
- ganK. Site: TTGTGCAAACGGTTACACCA at -178 (score 5.3). Genes: ganK (ECA3174): oligogalactan ABC transporter, ATP-binding protein.
- ECA1400-ECA1399-ECA1398. Sites: AAAAGTAATCGATTACATTT at -64 (score 5); GATTGTAATCGATTACTTTT at -34 (score 5.1). Genes: ECA1400: putative nucleoside H+ symporter; ECA1399: putative xylose isomerase-like TIM barrel; ECA1398: putative NADH-dependent dehydrogenase.
- galT-galK. Sites: TAGGGTAACCGATTACACTT at -240 (score 6); TAGTGAAACTGATTACATTG at -152 (score 5). Genes: galT (ECA3171): galactose-1-phosphate uridylyltransferase; galK (ECA3170): galactokinase.
